Participants:
- L-lysine [L-lysinium(1+)] (inside): CHEBI:32551; formula C6H15N2O2, charge 1; SMILES [NH3+]CCCC[C@H]([NH3+])C(=O)[O-]
- L-lysine [L-lysinium(1+)] (outside): CHEBI:32551; formula C6H15N2O2, charge 1; SMILES [NH3+]CCCC[C@H]([NH3+])C(=O)[O-]
Reaction SMILES (left to right): [NH3+]CCCC[C@H]([NH3+])C(=O)[O-]>>[NH3+]CCCC[C@H]([NH3+])C(=O)[O-]
Status: approved, transport across a membrane, chemically balanced.

Enzymes curated in Swiss-Prot (27 proteins, 16 organisms):
- Deinococcus radiodurans (strain ATCC 13939 / DSM 20539 / JCM 16871 / CCUG 27074 / LMG 4051 / NBRC 15346 / NCIMB 9279 / VKM B-1422 / R1): slpA, Outer membrane protein SlpA (Q9RRB6; experimental; PMID:35577074)
- Homo sapiens (Human): SLC7A1, High affinity cationic amino acid transporter 1 (P30825; experimental; PMID:10485994); SLC7A2, Cationic amino acid transporter 2 (P52569; by similarity); SLC25A29, Mitochondrial basic amino acids transporter (Q8N8R3; experimental; PMID:24652292); SLC7A3, Cationic amino acid transporter 3 (Q8WY07; experimental; PMID:11591158); SLC25A2, Mitochondrial ornithine transporter 2 (Q9BXI2; experimental; PMID:22262851, PMID:26403849)
- Mus musculus (Mouse): Slc7a2, Cationic amino acid transporter 2 (P18581; curator inference; PMID:8385111); Slc7a3, Cationic amino acid transporter 3 (P70423; experimental; PMID:9334265); Slc7a1, High affinity cationic amino acid transporter 1 (Q09143; experimental; PMID:1652100, PMID:1908564); Slc25a29, Mitochondrial basic amino acids transporter (Q8BL03; by similarity)
- Plasmodium falciparum: CRT, Chloroquine resistance transporter (Q9N623; experimental; PMID:25733858)
- Plasmodium falciparum (isolate 3D7): CRT, Chloroquine resistance transporter (Q8IBZ9; experimental; PMID:25733858)
- Plasmodium falciparum (isolate 7G8): CRT, Chloroquine resistance transporter (W7FI62; experimental; PMID:25733858)
- Rattus norvegicus (Rat): Slc7a2, Cationic amino acid transporter 2 (B5D5N9; by similarity); Slc7a3, Cationic amino acid transporter 3 (O08812; experimental; PMID:9079705); Slc7a1, High affinity cationic amino acid transporter 1 (P30823; by similarity); Slc25a29, Mitochondrial basic amino acids transporter (Q5HZE0; by similarity)
- Toxoplasma gondii (strain ATCC 50611 / Me49): ApiAT6-1, Amino acid transporter 6-1 (A0A125YQS6; experimental; PMID:34432856)
- Ancylobacter novellus (strain ATCC 8093 / DSM 506 / JCM 20403 / CCM 1077 / IAM 12100 / NBRC 12443 / NCIMB 10456) (Starkeya novella): yddG, Aromatic amino acid exporter YddG (D7A5Q8; curator inference; PMID:27281193)
- Arabidopsis thaliana (Mouse-ear cress): CAT5, Cationic amino acid transporter 5 (O64759; physiological direction right-to-left; curator inference; PMID:15377779); CAT1, Cationic amino acid transporter 1 (Q84MA5; physiological direction right-to-left; curator inference; PMID:15377779, PMID:25763483, PMID:8618839)
- Bos taurus (Bovine): SLC25A29, Mitochondrial basic amino acids transporter (Q08DK7; by similarity)
- Danio rerio (Zebrafish) (Brachydanio rerio): slc7a2, Cationic amino acid transporter 2 (Q5PR34; by similarity)
- Escherichia coli (strain K12): yddG, Aromatic amino acid exporter YddG (P46136; curator inference; PMID:27281193)
- Gallus gallus (Chicken): SLC7A2, Cationic amino acid transporter 2 (B3TP03; by similarity)
- Sus scrofa (Pig): SLC7A2, Cationic amino acid transporter 2 (A8I499; by similarity)
- Xenopus laevis (African clawed frog): slc7a2, Cationic amino acid transporter 2 (Q6DCE8; by similarity)

Literature: PMID:11591158, PMID:1652100, PMID:26403849, PMID:27281193, PMID:24652292, PMID:8195186

These participants make up RHEA:70935: L-lysine(in) = L-lysine(out)
Cross-references: Reactome R-HSA-352136.3; Reactome R-HSA-375768.3; Reactome R-HSA-375770.3; Reactome R-HSA-375776.3; Reactome R-HSA-375790.3; Reactome R-HSA-8932851.2; Reactome R-HSA-8959781.3; EcoCyc TRANS-RXN0-569; MetaCyc TRANS-RXN0-569
Comment: The transport mechanism is unknown.
